MNXR119246: 6(G)-fructosyltransferase

Reaction: sucrose (MNXM1104180) + 6G-di-beta-D-fructofuranosylsucrose (MNXM148679) = 2 1(F)-beta-D-fructosylsucrose (MNXM6568)
Mass and charge balanced.
EC numbers: 2.4.1.243 (6(G)-fructosyltransferase)

The same reaction in each source database:
- MetaCyc RXN-15258: 2 1-kestotriose => sucrose + 6G-di-beta-D-fructofuranosylsucrose
- ModelSEED rxn40700: 2 1F-beta-D-Fructosylsucrose = Sucrose + 6G-di-beta-D-fructofuranosylsucrose
